A compound

Properties:
  Formula: C17H17NO5
  Exact mass: 315.1107
  Mol weight: 315.32

The compound described above: Hippeastrine
KEGG compound C08528

Cross-references:
  CAS: 477-17-8
  PubChem: 10721
  ChEBI: 5724
  KNApSAcK: C00001572
  J-GLOBAL: J12.396J
